Beta-alanine biosynthesis in Dictyostelium discoideum (Social amoeba)

Class: Amino-acid biosynthesis

Member: Dihydropyrimidine dehydrogenase [NADP(+)], gene pyd1, UniProt Q55FT1, EC 1.3.1.2
  uracil + NADPH + H(+) => 5,6-dihydrouracil + NADP(+) [RHEA:18093]
  thymine + NADPH + H(+) => 5,6-dihydrothymine + NADP(+) [RHEA:58284]
  Cofactors: FAD, FMN, [4Fe-4S] cluster
  Location: Cytoplasm, cytosol
  Function: Catalyzes the reduction of uracil and thymine in the initial step of reductive pyrimidine catabolism, a pathway that yields beta-alanine from uracil and beta-aminoisobutyrate from thymine (By similarity). Also capable of degrading the chemotherapeutic drug 5-fluorouracil (By similarity).
Member: Beta-ureidopropionase, gene pyd3, UniProt Q964D8, EC 3.5.1.6
  3-(carbamoylamino)propanoate + H2O + 2 H(+) = beta-alanine + NH4(+) + CO2 [RHEA:11184] PMID:11454750
  3-(carbamoylamino)-2-methylpropanoate + H2O + 2 H(+) = (R)-3-amino-2-methylpropanoate + NH4(+) + CO2 [RHEA:37339]
  Location: Cytoplasm
  Evidence for the pathway: experimental (PMID:11454750)
